Organism: Homo sapiens

Complexes listed under this subunit:
1. [this subunit] x4 [PDB; PDB:3frt, PDB:2gd5]

Subunit: CHMP3